Pathway figure: The role of stromal GAq in HNSCC tumor progression
Paper: Loss of Gαq reshapes fibroblast traits and drives tumor-stroma remodeling in oral cancer progression. Inmaculada Navarro-Lérida, et al. EMBO Rep. 2026 May;27(10). PMC13219523, F8

Caption: Gαq expression in the tumor stroma emerges as a key regulator of fibroblast traits and a key determinant of HNSCC progression. (A) The absence of Gαq expression in fibroblasts switches trafficking and degradative pathways towards a preferentially secretory phenotype through a ceramide-dependent mechanism. This shift favors the specific sorting of tumor growth factor receptors and their release via the exosomal pathway, rather than their lysosomal degradation, as observed in wild-type mouse embryonic fibroblasts (WT MEFs). Such an altered secretory profile is also reflected by significant collagen I matrix deposition in GαqKO MEFs. (B) At the functional level, a collagen I-rich matrix and the secretion of exosomes highly enriched in tumor growth factor receptors driven by GαqKO downregulation, fosters aberrant growth and dissemination of oral cancer cells. (C) A distinctive Gαq-deficiency molecular signature, driven by Cav1, PTRF, Col1, FN, and LAMP1, along with elevated ceramide, emerges as a novel HNSCC stromal biomarker
